A KEGG ortholog group

## Pathways
Complement and coagulation cascades (map04610)
Pertussis (map05133)
Staphylococcus aureus infection (map05150)
Coronavirus disease - COVID-19 (map05171)
Systemic lupus erythematosus (map05322)

## Diseases
Classic complement pathway component defects (H00102)
Ehlers-Danlos syndrome periodontal type (H02240)

## Functional classification
KEGG Orthology (KO) > Brite Hierarchies > Protein families: metabolism > Peptidases and inhibitors
KEGG Orthology (KO) > Brite Hierarchies > Protein families: genetic information processing > Membrane trafficking
Enzymes > 3. Hydrolases > 3.4  Acting on peptide bonds (peptidases) > 3.4.21  Serine endopeptidases > 3.4.21.42  complement subcomponent C_overbar_1s_
Peptidases and inhibitors > Serine peptidases > Family S1: chymotrypsin family
Membrane trafficking > Endocytosis > Phagocytosis > Opsonins

This ortholog is complement component 1, s subcomponent.
KEGG ortholog K01331
Symbol: C1S
EC: 3.4.21.42

## Genes in model organisms
Homo sapiens (human): C1S
Mus musculus (house mouse): C1s2, C1s1
Rattus norvegicus (rat): C1s

## References
Mackinnon CM et al. Molecular cloning of cDNA for human complement component C1s. The complete amino acid sequence. Eur J Biochem 169:547-53 (1987) PMID:3500856
Sim RB and Tsiftsoglou SA. Proteases of the complement system. Biochem Soc Trans 32:21-7 (2004) doi:10.1042/bst0320021
